Presynaptic nicotinic acetylcholine receptors

Organism: Homo sapiens
Source: Reactome R-HSA-622323; GO: chemical synaptic transmission (GO:0007268)

Presynaptic acetylcholine receptors are located at or near nerve terminal and modulate the release of neurotransmitter such as glutamate, noradrenaline and dopamine. Activation of presynaptic acetylcholine receptors leads to influx of Ca2+ and sufficient increase in local Ca2+ concentrations which could be due to either direct or indirect Ca2+ entry. Direct Ca2+ entry through acetylcholine receptors containing alpha3 beta4 receptors is sufficient for the release of noradrenaline in hippocampus. Indirect Ca2+ increase could be due to Na+ dependent depolarization and activation of voltage dependent calcium channels (VDCC) as in the case of dopamine release. Local Ca2+ increase could also be due to an initial Ca2+ influx through acetlycholine homomeric receptors containing alpha7 subunits and further increase in Ca2+ is elicited due to Ca2+ induced Ca2+ release (CICR) that involves the ryanodine receptors in the ER and the IP3 receptors. This mechanism is used in hippocampal mossy fibre pathway. Nicotinic acetylcholine receptors may permit both sodium and calcium ions, however, the ratio of sodium and calcium influx makes these receptors either highly sodium permeable or highly calcium permeable.
Evidence (PubMed): 9023878

Parent pathway: Acetylcholine binding and downstream events
Child pathways:
- Highly sodium permeable postsynaptic acetylcholine nicotinic receptors
- Highly calcium permeable nicotinic acetylcholine receptors

Members (sub-pathways included) (12): CHRNA1, CHRNA2, CHRNA3, CHRNA4, CHRNA5, CHRNA6, CHRNB2, CHRNB3, CHRNB4, CHRND, CHRNE, CHRNG